Organism: Homo sapiens
Source: DisGeNet, disease

Members (13):
ADCY5, ADRB1, AHR, AS3MT, CDKAL1, CYP1A1, ENPP2, HFE, HMGA2, LCORL, MBL2, PON1, XRCC1

Category: Birth Weight